# GNL3L
Organism: Homo sapiens
Identifier: Q9NVN8
Protein name: Guanine nucleotide-binding protein-like 3-like protein

Regulation collected from pathway and interaction resources:
1. Binding partners, no direction known: LDOC1 [HPRD, HuRI, IntAct, SPIKE; PMID 16189514, 31515488, 32296183]; ROPN1 [HuRI, IntAct; PMID 25416956, 31515488, 32296183]

Intercellular roles and location: intracellular